Relations between molecules in a Homo sapiens pathway from INOH.
The pairs below are inferred automatically from reactions and complexes. Any citations are for those, not for the pair itself. Where INOH names a whole class, such as kinases, every member is listed, tested or not.

- Each of 3-phospho-D-glyceroyl dihydrogen phosphate, D-glyceraldehyde 3-phosphate is consumed under control of GAPDH, GAPDHS.
- 3-phospho-D-glyceroyl dihydrogen phosphate is used to produce D-glyceraldehyde 3-phosphate.
- D-glyceraldehyde 3-phosphate is used to produce 3-phospho-D-glyceroyl dihydrogen phosphate.
- Each of GAPDH, GAPDHS controls production of 3-phospho-D-glyceroyl dihydrogen phosphate, D-glyceraldehyde 3-phosphate.
- Orthophosphate reacts with D-glyceraldehyde 3-phosphate.

Genes (2): GAPDH, GAPDHS
Small molecules (3): 3-phospho-D-glyceroyl dihydrogen phosphate; D-glyceraldehyde 3-phosphate; Orthophosphate

Pathway: NADH + 1,3-Bisphospho-D-glyceric acid = NAD+ + D-Glyceraldehyde 3-phosphate + Orthophosphate ( Glycolysis and Gluconeogenesis )